A KEGG ortholog group

[Reactions catalysed]
* Farnesylcysteine + Oxygen + H2O <=> 2-trans,6-trans-Farnesal + L-Cysteine + Hydrogen peroxide (R09562)

[Pathways]
* Terpenoid backbone biosynthesis (map00900)
* Biosynthesis of secondary metabolites (map01110)

[Functional classification]
* Enzymes > 1. Oxidoreductases > 1.8  Acting on a sulfur group of donors > 1.8.3  With oxygen as acceptor > 1.8.3.5  prenylcysteine oxidase
* Enzymes > 1. Oxidoreductases > 1.8  Acting on a sulfur group of donors > 1.8.3  With oxygen as acceptor > 1.8.3.6  farnesylcysteine lyase

This ortholog is prenylcysteine oxidase / farnesylcysteine lyase.
KEGG ortholog K05906
Symbol: PCYOX1, FCLY
EC: 1.8.3.5, 1.8.3.6

[Genes in model organisms]
* Homo sapiens (human): PCYOX1
* Mus musculus (house mouse): Pcyox1
* Arabidopsis thaliana (thale cress): FCLY
* Rattus norvegicus (rat): Pcyox1, Pcyox1l
* Danio rerio (zebrafish): pcyox1
* Oryza sativa japonica (Japanese rice): 136356124

[Cross-references]
* GO: 0001735

[References]
* Tschantz WR et al. Cloning, expression, and cellular localization of a human prenylcysteine lyase. J Biol Chem 274:35802-8 (1999) doi:10.1074/jbc.274.50.35802
* Crowell DN et al. Arabidopsis thaliana plants possess a specific farnesylcysteine lyase that is involved in detoxification and recycling of farnesylcysteine. Plant J 50:839-47 (2007) doi:10.1111/j.1365-313X.2007.03091.x
* Huizinga DH et al. Farnesylcysteine lyase is involved in negative regulation of abscisic acid signaling in Arabidopsis. Mol Plant 3:143-55 (2010) doi:10.1093/mp/ssp091
